Methionine metabolism in Acinetobacter baumannii AYE
Subsystem of iCN718, a genome-scale metabolic model of Acinetobacter baumannii AYE. It holds 12 reactions and 12 genes.

1. Cystathionine b-lyase, EC 4.4.1.8
   L-Cystathionine + H2O -> L-Homocysteine + Ammonium + Pyruvate  (cytosol)
   Genes: ABAYE_RS02540

2. Methionine synthase, EC 2.1.1.13
   5-Methyltetrahydrofolate + L-Homocysteine <-> H+ + L-Methionine + 5,6,7,8-Tetrahydrofolate  (cytosol)
   Genes: ABAYE_RS14075

3. Methionyl-tRNA synthetase, EC 6.1.1.10
   ATP C10H12N5O13P3 + L-Methionine + TRNA(Met) -> AMP C10H12N5O7P + L-Methionyl-tRNA (Met) + Diphosphate  (cytosol)
   Genes: metG

4. Methionyl-tRNA formyltransferase, EC 2.1.2.9
   10-Formyltetrahydrofolate + L-Methionyl-tRNA (Met) -> N-Formylmethionyl-tRNA + H+ + 5,6,7,8-Tetrahydrofolate  (cytosol)
   Genes: ABAYE_RS00675

5. Methionine adenosyltransferase, EC 2.5.1.6
   ATP C10H12N5O13P3 + H2O + L-Methionine -> S-Adenosyl-L-methionine + Phosphate + Diphosphate  (cytosol)
   Genes: ABAYE_RS10800

6. Cytosine 5 methyltransferase, EC 2.1.1.37
   S-Adenosyl-L-methionine + Cytosine <-> 5-Methylcytosine + S-Adenosyl-L-homocysteine + H+  (cytosol)
   Genes: ABAYE_RS00975

7. S-adenosylhomocysteine nucleosidase, EC 3.2.2.9
   S-Adenosyl-L-homocysteine + H2O <-> Adenine + S-Ribosyl-L-homocysteine  (cytosol)
   Genes: ABAYE_RS15095 or ABAYE_RS19070

8. MS_1
   H+ + L-Homocysteine + 5 Methyltetrahydropteroyltri L glutamate C25H36N8O12 <-> Tetrahydropteroyltri L glutamate C24H34N8O12 + L-Methionine  (cytosol)
   Genes: glyA

9. O succinylhomoserine lyase  H2S, EC 2.5.1.48, 2.5.1.-
   Hydrogen sulfide + O-Succinyl-L-homoserine <-> L-Homocysteine + Succinate  (cytosol)
   Genes: ABAYE_RS10080

10. O-aceytlhomoserine thiol lyase
   O Acetyl L homoserine C6H11NO4 + Hydrogen sulfide <-> Acetate + L-Homocysteine  (cytosol)
   Genes: ABAYE_RS01840

11. HCYSS2
   O Acetyl L homoserine C6H11NO4 + Reduced thioredoxin + Thiosulfate <-> Acetate + H+ + L-Homocysteine + Sulfite + Oxidized thioredoxin  (cytosol)
   Genes: ABAYE_RS01840

12. Homoserine O trans acetylase, EC 2.3.1.31
   Acetyl-CoA + L-Homoserine <-> O Acetyl L homoserine C6H11NO4 + CoA  (cytosol)
   Genes: ABAYE_RS16385